Pathway figure: Synthesis and immunomodulatory effect of gangliosides
Paper: Dysregulated Expression of Glycolipids in Tumor Cells: From Negative Modulator of Anti-tumor Immunity to Promising Targets for Developing Therapeutic Agents. Jose Luis Daniotti, et al. Front Oncol. 2015;5:300. PMC4703717, F1
Possible Homo sapiens genes, matched automatically to the figure's text: ST8SIA1, GAL, CD80, CD40, CD4
Possible Mus musculus genes, matched automatically to the figure's text: St8sia1, Gal, Cd80, Cd40, fc, Cd4

Caption: Synthesis and immunomodulatory effect of gangliosides. (A) Pathway for ganglioside biosynthesis representing the stepwise addition of monosaccharides to ceramide, and the resulting structures. β4GalT-VI, UDP-Gal:glucosylceramide galactosyltransferase; ST3Gal-V, CMP-NeuAc:lactosylceramide sialyltransferase; ST8Sia-I, CMP-NeuAc:GM3 sialyltransferase, and CMP-NeuAc:GD3 sialyltransferase; β4GalNAcT-I, UDP-GalNAc:lactosylceramide/GM3/GD3/GT3 N-acetylgalactosaminyl transferase; β3GalT-IV, UDP-Gal:GA2/GM2/GD2/GT2 galactosyltransferase; ST3Gal-II, CMP-NeuAc:GA1/GM1/GD1b/GT1c sialyltransferase; ST8Sia-V, CMP-NeuAc:GM1b/GD1a/GT1b/GQ1c sialyltransferase, and CMP-NeuAc:GD3 sialyltransferase. Cer, ceramide; Glc, glucose; Gal, galactose; GalNAc, N-acetylgalactosamine; Neu5Ac, N-acetylneuraminic acid (sialic acid). (B) Mechanisms for glycolipid-mediated immune modulation. Tumors shed gangliosides to extracellular milieu, where they are in dynamic equilibrium between monomeric, multimeric, and larger, hetero-complexed forms. From these various states, they have the potential to transfer to different immune cells, modify their membrane composition, and induce modifications that modulate innate and adaptive immunity. The summarized changes can thus favor tumor escape.
